Coenzyme A biosynthesis in Paenarthrobacter aurescens (strain TC1)

Class: Cofactor biosynthesis

Sub-pathway: CoA from (R)-pantothenate
Step 1 of 5: Pantothenate kinase, gene coaA (AAur_2901), UniProt A1R8P8, EC 2.7.1.33
  (R)-pantothenate + ATP = (R)-4'-phosphopantothenate + ADP + H(+) [RHEA:16373]
  Location: Cytoplasm
  Evidence for the pathway: by sequence model
Step 4 of 5: Phosphopantetheine adenylyltransferase, gene coaD (AAur_2473), UniProt A1R7I7, EC 2.7.7.3
  (R)-4'-phosphopantetheine + ATP + H(+) = 3'-dephospho-CoA + diphosphate [RHEA:19801]
  Cofactors: Mg(2+)
  Location: Cytoplasm
  Evidence for the pathway: by sequence model
